One subsystem of Smallbone2013 - Yeast metabolic model with linlog rate law (BioModels BIOMD0000000471), a genome-scale metabolic model of Saccharomyces cerevisiae S288C: 1 reaction.
The model assigns no subsystems; reactions are grouped by the KEGG pathway of their KEGG reaction, so a group may be only a fragment of its pathway.

- NADPH + oxygen + squalene <-> (S)-2,3-epoxysqualene + NADP(+) in the cell. squalene epoxidase (NADP), no gene assigned.

Subsystem: Sesquiterpenoid and triterpenoid biosynthesis